Organism: Homo sapiens
Source: miRTarBase
Content: experimentally tested microRNA to target interactions; genes are those of the organism named

Weak evidence from HITS-CLIP, PMID 19536157 (1):
- RAPH1 (Ras association (RalGDS/AF-6) and pleckstrin homology domains 1)

Weak evidence from HITS-CLIP, PMID 21572407 (1):
BACH2

Weak evidence from HITS-CLIP, PMID 23313552 (6):
- FYN (FYN proto-oncogene, Src family tyrosine kinase)
- TLCD5 (TLC domain containing 5)
- WAC (WW domain containing adaptor with coiled-coil)
- ZMIZ1 (zinc finger MIZ-type containing 1)
- ZNF107 (zinc finger protein 107)
- ZNF117 (zinc finger protein 117)

Weak evidence from HITS-CLIP, PMID 23706177 (2):
- GNAT1 (G protein subunit alpha transducin 1)
- OLR1 (oxidized low density lipoprotein receptor 1)

Weak evidence from HITS-CLIP, PMID 23824327 (13):
- ACSM2B (acyl-CoA synthetase medium chain family member 2B)
- DENND5B (DENN domain containing 5B)
- EPHX4 (epoxide hydrolase 4)
- JAG2 (jagged canonical Notch ligand 2)
- KCNB1 (potassium voltage-gated channel subfamily B member 1)
- LHFPL6 (LHFPL tetraspan subfamily member 6)
- LYRM2 (LYR motif containing 2)
- MOSMO (modulator of smoothened)
- NDUFS1 (NADH:ubiquinone oxidoreductase core subunit S1)
- PIAS1 (protein inhibitor of activated STAT 1)
- PTPRF (protein tyrosine phosphatase receptor type F)
- RAB3IP (RAB3A interacting protein)
- SEL1L3 (SEL1L family member 3)

Weak evidence from HITS-CLIP, PMID 27418678 (6):
- TSC22D2 (TSC22 domain family member 2)
- USP28 (ubiquitin specific peptidase 28)
- SLC44A1 (solute carrier family 44 member 1)
- KLF7 (KLF transcription factor 7)
- ACSM2A (acyl-CoA synthetase medium chain family member 2A)
- ZNF286B (zinc finger protein 286B (pseudogene))

Weak evidence from PAR-CLIP, PMID 20371350 (10):
SMARCA5, TRA2B, ARID1A, RBM23, GPR141, POU2F1, C17orf58, DLC1, DOCK7, CADM1

Weak evidence from PAR-CLIP, PMID 21572407 (14):
KLHL15, NUCLEOLIN, INCENP, ABI2, CITED2, SCAMP2, VEZF1, PTP4A1, IGF1R, STARD8, APP, LMNB2, ATP5MK, RPS3

Weak evidence from PAR-CLIP, PMID 22012620 (5):
- CCNB1 (cyclin B1)
- MYO10 (myosin X)
- RAD23B (RAD23 nucleotide excision repair protein B)
- TMPRSS12 (transmembrane serine protease 12)
- TOP1MT (DNA topoisomerase I mitochondrial)

Weak evidence from PAR-CLIP, PMID 22100165 (3):
GABRB3, SMC3, TP53INP1

Weak evidence from PAR-CLIP, PMID 23446348 (9):
HMGXB4, FBXL3, SNRPB, CALM2, ANP32B, ZCCHC2, FKBP14, HMGA2, ZFYVE21

Weak evidence from PAR-CLIP, PMID 23592263 (21):
- AGPAT5 (1-acylglycerol-3-phosphate O-acyltransferase 5)
- ARL10 (ARF like GTPase 10)
- CAD (carbamoyl-phosphate synthetase 2, aspartate transcarbamylase, and dihydroorotase)
- CES3 (carboxylesterase 3)
- CKS2 (CDC28 protein kinase regulatory subunit 2)
- FHL2 (four and a half LIM domains 2)
- FNDC3A (fibronectin type III domain containing 3A)
- HAT1 (histone acetyltransferase 1)
- HMGB2 (high mobility group box 2)
- KAT7 (lysine acetyltransferase 7)
- KPNA2 (karyopherin subunit alpha 2)
- MANBAL (mannosidase beta like)
- MRPS21 (mitochondrial ribosomal protein S21)
- MT2A (metallothionein 2A)
- PCGF3 (polycomb group ring finger 3)
- RAB5C (RAB5C, member RAS oncogene family)
- RBM27 (RNA binding motif protein 27)
- RTL8A (retrotransposon Gag like 8A)
- SCAMP1 (secretory carrier membrane protein 1)
- UBASH3B (ubiquitin associated and SH3 domain containing B)
- URM1 (ubiquitin related modifier 1)

Weak evidence from PAR-CLIP, PMID 24398324 (2):
- SKIL (SKI like proto-oncogene)
- MAP7 (microtubule associated protein 7)

Weak evidence from PAR-CLIP, PMID 26701625 (5):
- BCL2L1 (BCL2 like 1)
- CLUH (CLUH binding protein of NUMT mRNA)
- DAZAP2 (DAZ associated protein 2)
- HMGB1 (high mobility group box 1)
- ZNF704 (zinc finger protein 704)

Weak evidence from PAR-CLIP, PMID 27292025 (4):
ABHD12, PRRC2C, ERN1, NFIX

microRNA: hsa-let-7a-2-3p
